IkappaB kinase
EC 2.7.11.10
Class: Transferases > Transferring phosphorus-containing groups > Protein-serine/threonine kinases
Systematic name: ATP:[IkappaB protein] phosphotransferase
Also called: CHUK; IKBKA; IKBKB; IKK; IKK-1; IKK-2; inhibitor of NFkappaB kinase; inhibitor of NF-kappaB kinase; STK12; TANK-binding kinase 1; TBK1

Reaction:
  ATP + [IkappaB protein] = ADP + [IkappaB phosphoprotein]

Reactions in KEGG:
  ATP + Protein <=> ADP + Phosphoprotein (R00162)

Substrates:
  ATP; [IkappaB protein]

Products:
  ADP; [IkappaB phosphoprotein]

Comment:
  The enzyme phosphorylates IkappaB proteins at specific serine residues, which marks them for destruction via the ubiquitination pathway. Subsequent degradation of the IkB complex (IKK) activates NF-kappaB, a translation factor that plays an important role in inflammation, immunity, cell proliferation and apoptosis. If the serine residues are replaced by threonine residues, the activity of the enzyme is decreased considerably.

Orthologs:
  TANK-binding kinase 1 (TBK1, K05410): human TBK1
  inhibitor of nuclear factor kappa-B kinase subunit alpha (IKBKA, IKKA, K04467): human CHUK
  inhibitor of nuclear factor kappa-B kinase subunit beta (IKBKB, IKKB, K07209): human IKBKB
  inhibitor of nuclear factor kappa-B kinase subunit epsilon (IKBKE, IKKE, K07211): human IKBKE

History:
  EC 2.7.11.10 created 2005 (EC 2.7.1.37 part-incorporated 2005)

References:
  Regnier CH et al. Identification and characterization of an IkappaB kinase. Cell 90:373-83 (1997) PMID:9244310
  Mercurio F et al. IKK-1 and IKK-2: cytokine-activated IkappaB kinases essential for NF-kappaB activation. Science 278:860-6 (1997) PMID:9346484
  Zandi E et al. The IkappaB kinase complex (IKK) contains two kinase subunits, IKKalpha and IKKbeta, necessary for IkappaB phosphorylation and NF-kappaB activation. Cell 91:243-52 (1997) PMID:9346241
  Viatour P et al. Phosphorylation of NF-kappaB and IkappaB proteins: implications in cancer and inflammation. Trends Biochem Sci 30:43-52 (2005) PMID:15653325
